CTP + formate + H(+) = dCTP + CO2 + H2O
Rhea reaction RHEA:51620

Left side:
- CTP [CTP(4−)]: CHEBI:37563; formula C9H12N3O14P3, charge -4; SMILES Nc1ccn([C@@H]2O[C@H](COP(=O)([O-])OP(=O)([O-])OP(=O)([O-])[O-])[C@@H](O)[C@H]2O)c(=O)n1
- formate: CHEBI:15740; formula CHO2, charge -1; SMILES O=C[O-]
- H(+) [hydron]: CHEBI:15378; formula H, charge 1; SMILES [H+]
Right side:
- dCTP [dCTP(4−)]: CHEBI:61481; formula C9H12N3O13P3, charge -4; SMILES Nc1ccn([C@H]2C[C@H](O)[C@@H](COP(=O)([O-])OP(=O)([O-])OP(=O)([O-])[O-])O2)c(=O)n1
- CO2 [carbon dioxide]: CHEBI:16526; formula CO2, charge 0; SMILES O=C=O
- H2O [water]: CHEBI:15377; formula H2O, charge 0; SMILES O
Reaction SMILES (left to right): NC1=NC(=O)N([C@@H]2O[C@H](COP(=O)([O-])OP(=O)([O-])OP(=O)([O-])[O-])[C@@H](O)[C@H]2O)C=C1.[H]C(=O)[O-].[H+]>>NC1=NC(=O)N([C@H]2C[C@H](O)[C@@H](COP(=O)([O-])OP(=O)([O-])OP(=O)([O-])[O-])O2)C=C1.O=C=O.[H]O[H]
Status: approved, chemically balanced.
Cross-references: EcoCyc RXN0-723; MetaCyc RXN0-723; KEGG R11636
Specific form of: a ribonucleoside 5'-triphosphate + formate + H(+) = a 2'-deoxyribonucleoside 5'-triphosphate + CO2 + H2O (RHEA:51476)

Enzymes curated in Swiss-Prot (1 proteins, 1 organisms):
- Escherichia coli (strain K12): nrdD, Anaerobic ribonucleoside-triphosphate reductase (P28903; experimental; PMID:24827372, PMID:7568012, PMID:7929317, PMID:9305874)

Literature: PMID:9305874, PMID:8381402, PMID:1460049, PMID:24827372, PMID:7568012
